# Irak2 (interleukin-1 receptor-associated kinase 2)

Organism: Mus musculus
Source: PhosphoSitePlus regulatory sites

Modified sites with a known effect (2):
- S136 phosphorylation: VRPVKPRsLLDTGPI | function: molecular association, regulation; intracellular localization | process: signaling pathway regulation | protein binding: PHB (induced); OPA1 (induced); TIMM50 (induced) | note: IL-1R?MyD88?IRAK2?PHB/OPA1 signaling pathway | PMID 32778760
- T140 phosphorylation: KPRSLLDtGPIMAGA | function: molecular association, regulation; intracellular localization | process: signaling pathway regulation | protein binding: PHB (induced); OPA1 (induced); TIMM50 (induced) | note: IL-1R?MyD88?IRAK2?PHB/OPA1 signaling pathway | PMID 32778760

Protein type: KINASE; Kinase, protein; Protein kinase, Ser/Thr (non-receptor); Protein kinase, TKL
UniProt: Q8CFA1
